Pathway: tetrahydrofolate interconversion
Organism: Bos taurus (Bovine)

Class: One-carbon metabolism

Member: Monofunctional C1-tetrahydrofolate synthase, mitochondrial, gene MTHFD1L, UniProt Q0VCR7, EC 6.3.4.3
  (6S)-5,6,7,8-tetrahydrofolate + formate + ATP => (6R)-10-formyltetrahydrofolate + ADP + phosphate [RHEA:20221]
  Location: Mitochondrion
  Evidence for the pathway: by similarity
Member: Methylenetetrahydrofolate reductase (NADPH), gene MTHFR, UniProt Q5I598, EC 1.5.1.53
  (6R)-5,10-methylene-5,6,7,8-tetrahydrofolate + NADPH + H(+) => (6S)-5-methyl-5,6,7,8-tetrahydrofolate + NADP(+) [RHEA:19817]
  Cofactors: FAD
  Regulation: Allosterically regulated by S-adenosylmethionine (SAM).
  Evidence for the pathway: by similarity
Member: Serine hydroxymethyltransferase, cytosolic, gene SHMT1, UniProt Q5E9P9, EC 2.1.2.1
  (6R)-5,10-methylene-5,6,7,8-tetrahydrofolate + glycine + H2O <=> (6S)-5,6,7,8-tetrahydrofolate + L-serine [RHEA:15481]
  L-allo-threonine => acetaldehyde + glycine [RHEA:26209]
  L-threonine => acetaldehyde + glycine [RHEA:19625]
  (3S)-3-hydroxy-N(6),N(6),N(6)-trimethyl-L-lysine => 4-(trimethylamino)butanal + glycine [RHEA:79695]
  L-threo-3-phenylserine => benzaldehyde + glycine [RHEA:21712]
  (6R)-5,10-methenyltetrahydrofolate + H2O => (6S)-5-formyl-5,6,7,8-tetrahydrofolate + H(+) [RHEA:34767]
  Cofactors: pyridoxal 5'-phosphate
  Location: Cytoplasm. Nucleus
  Function: Pyridoxal phosphate (PLP)-dependent enzyme that catalyzes the reversible conversion of serine and tetrahydrofolate (THF) to glycine and 5,10-methylene THF, serving as a critical component of the folate cycle and facilitating one-carbon biosynthetic reactions essential for methionine, purine, and pyrimidine synthesis (By similarity). While its central activity involves serine cleavage, the detailed catalytic mechanisms remain under study, including both retro-aldol cleavage of the PLP-serine C(alpha)-C(beta) bond followed by formaldehyde condensation with THF, and alternative nucleophilic displacement mechanisms of the C(alpha) atom of PLP-serine aldimine involving THF's N5 atom (By similarity). Also catalyzes the cleavage of various 3-hydroxy amino acids, such as L-allo-threonine, L-threonine and 3-phenylserine, forming glycine and the corresponding aldehyde through a retro-aldol process; additionally, it catalyzes the formation of 5-formyltetrahydrofolate from 5,10-methenyltetrahydrofolate. Also functions as a hydroxytrimethyllysine aldolase (HTMLA) catalyzing the second step of the carnitine biosynthesis pathway and exhibits substrate preference with the erythro (S,S) configuration, and more efficiency with L-allo-threonine (By similarity). In the nucleus, first functions as a lamin-binding scaffold protein that is essential for assembling the de novo thymidylate synthesis complex by co-localizing DHFR and TYMS with the nuclear lamina and anchoring the complex to DNA replication sites. Subsequently, provides one-carbon substrates, specifically (6R)-5,10-methylene-5,6,7,8-tetrahydrofolate, in situ for de novo dTMP synthesis to sustain DNA replication and repair during cell proliferation. Importantly, possesses RNA-binding capability, forming complexes that selectively regulate SHMT2 mRNA translation and dynamically modulate cytosolic and mitochondrial serine and glycine concentrations, thus influencing cellular metabolic status (By similarity).
  Evidence for the pathway: by similarity
Member: Serine hydroxymethyltransferase, mitochondrial, gene SHMT2, UniProt Q3SZ20, EC 2.1.2.1
  (6S)-5,6,7,8-tetrahydrofolate + L-serine => (6R)-5,10-methylene-5,6,7,8-tetrahydrofolate + glycine + H2O [RHEA:15481]
  Cofactors: pyridoxal 5'-phosphate
  Regulation: Hydroxymethyltransferase is inhibited by succinylation at Lys-280.
  Location: Mitochondrion. Mitochondrion matrix, mitochondrion nucleoid. Mitochondrion inner membrane. Cytoplasm. Nucleus
  Evidence for the pathway: by similarity
